Enzyme: clostripain
EC 3.4.22.8
Class: Hydrolases > Acting on peptide bonds (peptidases) > Cysteine endopeptidases
Also called: clostridiopeptidase B; clostridium histolyticum proteinase B; alpha-clostridipain; clostridiopeptidase

[Reaction]
  Preferential cleavage: Arg!, including Arg!Pro, but not Lys-

[Comment]
  From the bacterium Clostridium histolyticum. It requires Ca2+ ions and is inhibited by EDTA. Type example of peptidase family C11.

[Orthologs]
  clostripain (cloSI, K08587)

[History]
  EC 3.4.22.8 created 1961 as EC 3.4.4.20, transferred 1972 to EC 3.4.22.8

[References]
  Mitchell WM. Cleavage at arginine residues by clostripain. Methods Enzymol 47:165-70 (1977) PMID:927173
  Gilles AM et al. alpha-Clostripain. Chemical characterization, activity, and thiol content of the highly active form of clostripain. J Biol Chem 254:1462-8 (1979) PMID:762145
  Gilles AM et al. Primary structure of alpha-clostripain light chain. Eur J Biochem 145:469-76 (1984) PMID:6391922
